# hsa-miR-4797-5p

Organism: Homo sapiens
Source: miRTarBase
Content: experimentally tested microRNA to target interactions; genes are those of the organism named

Weak evidence from HITS-CLIP, PMID 19536157 (9):
- AGPAT4 (1-acylglycerol-3-phosphate O-acyltransferase 4)
- RNF125 (ring finger protein 125)
- TMEM120B (transmembrane protein 120B)
- TTC39C (tetratricopeptide repeat domain 39C)
- ISY1 (ISY1 spliceosome associated protein)
- OLR1 (oxidized low density lipoprotein receptor 1)
- ZNF549 (zinc finger protein 549)
- USF3 (upstream transcription factor family member 3)
- PHF7 (PHD finger protein 7)

Weak evidence from HITS-CLIP, PMID 21572407 (1):
- STYX (serine/threonine/tyrosine interacting protein)

Weak evidence from HITS-CLIP, PMID 23313552 (16):
TRAPPC2, DDX19B, MYLK3, DOCK7, GOLGA5, ALDH1B1, FBXL3, PLAC8, TVP23C, ZNF234, CDC73, ZNF383, EXOSC2, PPIL6, CLPB, RTL8C

Weak evidence from HITS-CLIP, PMID 23706177 (1):
- CA6 (carbonic anhydrase 6)

Weak evidence from HITS-CLIP, PMID 23824327 (52):
- PYCR3 (pyrroline-5-carboxylate reductase 3)
- HACE1 (HECT domain and ankyrin repeat containing E3 ubiquitin protein ligase 1)
- ISCA2 (iron-sulfur cluster assembly 2)
- PGPEP1 (pyroglutamyl-peptidase I)
- ACSM2B (acyl-CoA synthetase medium chain family member 2B)
- IMPA2 (inositol monophosphatase 2)
- PXMP4 (peroxisomal membrane protein 4)
- BRMS1L (BRMS1 like transcriptional repressor)
- NUDT3 (nudix hydrolase 3)
- ARL4C (ARF like GTPase 4C)
- KLF2 (KLF transcription factor 2)
- VAPB (VAMP associated protein B and C)
- SPTLC2 (serine palmitoyltransferase long chain base subunit 2)
- SLC35E1 (solute carrier family 35 member E1)
- PCNX2 (pecanex 2)
- ZNF554 (zinc finger protein 554)
- LEAP2 (liver enriched antimicrobial peptide 2)
- UBE2G2 (ubiquitin conjugating enzyme E2 G2)
- RDX (radixin)
- POFUT2 (protein O-fucosyltransferase 2)
- CCDC142 (coiled-coil domain containing 142)
- RSKR (ribosomal protein S6 kinase related)
- ZNF285 (zinc finger protein 285)
- YARS2 (tyrosyl-tRNA synthetase 2)
- ZNF845 (zinc finger protein 845)
- RTTN (rotatin)
- KNSTRN (kinetochore localized astrin (SPAG5) binding protein)
- BIVM (basic, immunoglobulin-like variable motif containing)
- ZNF419 (zinc finger protein 419)
- EMCN (endomucin)
- TMEM35A (transmembrane protein 35A)
- TRPM7 (transient receptor potential cation channel subfamily M member 7)
- F2 (coagulation factor II, thrombin)
- CALCOCO2 (calcium binding and coiled-coil domain 2)
- TRUB2 (TruB pseudouridine synthase family member 2)
- NIFK (nucleolar protein interacting with the FHA domain of MKI67)
- MBD1 (methyl-CpG binding domain protein 1)
- NFKBID (NFKB inhibitor delta)
- PSMB2 (proteasome 20S subunit beta 2)
- NUP42 (nucleoporin 42)
- CPE (carboxypeptidase E)
- AGTPBP1 (ATP/GTP binding carboxypeptidase 1)
- MTMR10 (myotubularin related protein 10)
- DEFB105A (defensin beta 105A)
- TMEM250 (transmembrane protein 250)
- GDE1 (glycerophosphodiester phosphodiesterase 1)
- PLAAT3 (phospholipase A and acyltransferase 3)
- ACTR1A (actin related protein 1A)
- FASTKD4 (FASTK mitochondrial RNA regulator 4)
- ALDOA (aldolase, fructose-bisphosphate A)
- DEFB105B (defensin beta 105B)
- RAB27A (RAB27A, member RAS oncogene family)

Weak evidence from HITS-CLIP, PMID 24906430 (6):
- ANGPT4 (angiopoietin 4)
- CD2AP (CD2 associated protein)
- DBT (dihydrolipoamide branched chain transacylase E2)
- MGAT4C (MGAT4 family member C)
- PPY (pancreatic polypeptide)
- SPRYD4 (SPRY domain containing 4)

Weak evidence from HITS-CLIP, PMID 27418678 (23):
MOG, TTL, OR7D2, PIGX, DNAH9, SCIN, RND2, GP2, PVR, PNP, KLF7, NUP62, BTBD19, MYO10, SLC44A1, KDSR, SRCAP, RPS27A, CCR4, TMEM213, LAX1, FADS1, ACSM2A

Weak evidence from PAR-CLIP, PMID 20371350 (8):
- HMGB2 (high mobility group box 2)
- HMGCS1 (3-hydroxy-3-methylglutaryl-CoA synthase 1)
- IGFBP5 (insulin like growth factor binding protein 5)
- MYLIP (myosin regulatory light chain interacting protein)
- PANK3 (pantothenate kinase 3)
- RO60 (Ro60, Y RNA binding protein)
- SET (SET nuclear proto-oncogene)
- ZBTB33 (zinc finger and BTB domain containing 33)

Weak evidence from PAR-CLIP, PMID 21572407 (17):
DNAH10OS LIMD1 SLC24A4 ZBTB44 ARHGAP11A PON1 MLEC DDAH1 LIN28B MDM2 SSH2 CCND1 EMC1 AKAP1 RAB10 SATB1 IKZF3

Weak evidence from PAR-CLIP, PMID 22012620 (9):
- ABCF1 (ATP binding cassette subfamily F member 1)
- SRD5A1 (steroid 5 alpha-reductase 1)
- PARVB (parvin beta)
- ERMP1 (endoplasmic reticulum metallopeptidase 1)
- PAX7 (paired box 7)
- MRPL36 (mitochondrial ribosomal protein L36)
- ZNF223 (zinc finger protein 223)
- DNAJB6 (DnaJ heat shock protein family (Hsp40) member B6)
- ICMT (isoprenylcysteine carboxyl methyltransferase)

Weak evidence from PAR-CLIP, PMID 22100165 (2):
KDM5A, TRAPPC6B

Weak evidence from PAR-CLIP, PMID 23446348 (8):
LNPEP, BIRC5, POM121C, THAP1, TFPI, BTG3, NLGN4X, USP46

Weak evidence from PAR-CLIP, PMID 23592263 (18):
MAZ, REEP5, TSG101, KDELR1, KAT7, MRPS17, MYC, UBASH3B, SOCS3, DDX3X, PPP1R37, MYCBP, UBE2S, PDZD8, HMGB3, MEMO1, VPS37C, NPAT

Weak evidence from PAR-CLIP, PMID 24398324 (2):
- C6orf120 (chromosome 6 open reading frame 120)
- E2F6 (E2F transcription factor 6)

Weak evidence from PAR-CLIP, PMID 26701625 (9):
CLDN4, EREG, KLHL36, NCAPH, RELA, SLC7A5, TMEM138, UGCG, WBP11

Weak evidence from PAR-CLIP, PMID 27292025 (34):
- ARFGEF1 (ARF guanine nucleotide exchange factor 1)
- ATP6V1E1 (ATPase H+ transporting V1 subunit E1)
- CARD8 (caspase recruitment domain family member 8)
- CCDC8 (coiled-coil domain containing 8 subunit of 3M complex)
- CCL16 (C-C motif chemokine ligand 16)
- COL9A2 (collagen type IX alpha 2 chain)
- ELAPOR1 (endosome-lysosome associated apoptosis and autophagy regulator 1)
- FBXO47 (F-box protein 47)
- FOXL2NB (FOXL2 neighbor)
- GNL3L (G protein nucleolar 3 like)
- HERPUD1 (homocysteine inducible ER protein with ubiquitin like domain 1)
- HTR5A-AS1 (HTR5A antisense RNA 1)
- IBA57 (iron-sulfur cluster assembly factor IBA57)
- IFT54 (intraflagellar transport 54)
- IL17RB (interleukin 17 receptor B)
- KCNN3 (potassium calcium-activated channel subfamily N member 3)
- KLF10 (KLF transcription factor 10)
- MARCHF6 (membrane associated ring-CH-type finger 6)
- MRM3 (mitochondrial rRNA methyltransferase 3)
- NFIX (nuclear factor I X)
- PRXL2C (peroxiredoxin like 2C)
- QPCT (glutaminyl-peptide cyclotransferase)
- RASSF9 (Ras association domain family member 9)
- RILPL1 (Rab interacting lysosomal protein like 1)
- SMTNL2 (smoothelin like 2)
- SPC24 (SPC24 component of NDC80 kinetochore complex)
- STK32A (serine/threonine kinase 32A)
- TLCD2 (TLC domain containing 2)
- TSPEAR-AS2 (TSPEAR antisense RNA 2)
- TUFT1 (tuftelin 1)
- VHL (von Hippel-Lindau tumor suppressor)
- ZDHHC15 (zDHHC palmitoyltransferase 15)
- ZNF157 (zinc finger protein 157)
- ZNF487 (zinc finger protein 487)
